Regulon: FMN regulon
Species: Chlorobium limicola DSM 245
Database: RegPrecise 3
Biological process: Riboflavin biosynthesis
Effector: Flavin mononucleotide
Regulator family: RF00050
Regulog: FMN - Chlorobiales
Regulator type: RNA regulatory element
Size: 1 genes in 1 operons
Method: comparative genomics reconstruction; positions are relative to the first gene's start codon

Regulated operons:
Operon ribB
  Element: TTGTTTCTCAGGGCG... at -206 (score 101.8)
  ribB (Clim_0178): 3,4-dihydroxy-2-butanone 4-phosphate synthase (EC 4.1.99.12)
